Doxorubicin (part 9 of 15)
Rattus norvegicus, Comparative Toxicogenomics Database, MeSH D004317

- Sirolimus inhibits the reaction [SIRT4 protein inhibits the reaction [Doxorubicin results in increased apoptotic process]], in Myocardium, Myocytes, Cardiac, Cell Line (PMID 35134463)
- SIRT4 protein inhibits the reaction [Doxorubicin results in increased apoptotic process], in Myocardium, Myocytes, Cardiac, Cell Line (PMID 35134463)
- thymoquinone inhibits the reaction [Doxorubicin results in increased apoptotic process], in Testis (PMID 32394736)
- Valsartan inhibits the reaction [Doxorubicin results in increased apoptotic process], in Kidney (PMID 15315341)
- Valsartan promotes the reaction [benazepril inhibits the reaction [Doxorubicin results in increased apoptotic process]], in Kidney (PMID 15315341)
- veliparib inhibits the reaction [Doxorubicin results in increased apoptotic process], in Myocytes, Cardiac, Cells, Cultured (PMID 30377735)
- XPO1 protein inhibits the reaction [Doxorubicin results in increased apoptotic process], in Heart, Myoblasts, Cell Line (PMID 31570982)
- YAP1 protein inhibits the reaction [Doxorubicin results in increased apoptotic process], in Myoblasts, Cardiac, Cell Line (PMID 32434049)
- YWHAG protein promotes the reaction [Quercetin inhibits the reaction [Doxorubicin results in increased apoptotic process]], in Myocytes, Cardiac (PMID 30636491)
- ZFP260 protein inhibits the reaction [Doxorubicin results in increased apoptotic process], in Myocytes, Cardiac (PMID 35979984)
- ZFP260 protein promotes the reaction [Doxorubicin results in increased apoptotic process], in Myocytes, Cardiac (PMID 35979984)
- Doxorubicin results in decreased ATP biosynthetic process, in Heart, Myoblasts, Cell Line (PMID 29913208)
- Doxorubicin results in decreased ATP hydrolysis activity, in Heart, Mitochondria (PMID 26721193)
- 3,8-dihydroxy-6H-dibenzo(b,d)pyran-6-one inhibits the reaction [[Doxorubicin results in decreased ATP metabolic process] which results in decreased abundance of Adenosine Triphosphate], in Myoblasts, Cardiac, Cell Line, Transformed (PMID 39725191)
- Doxorubicin affects ATP metabolic process, in Myocardium (PMID 34358621)
- Doxorubicin affects ATP metabolic process, in Heart, Myoblasts, Cell Line (PMID 35093381)
- Doxorubicin affects ATP metabolic process, in Heart (PMID 35093381)
- Doxorubicin affects ATP metabolic process, in Myocytes, Cardiac, Cell Line, Transformed (PMID 36805482)
- Doxorubicin affects ATP metabolic process, in Myocytes, Cardiac, Cell Line (PMID 39089415)
- [Doxorubicin affects ATP metabolic process] which results in decreased abundance of Adenosine Triphosphate, in Myocardium (PMID 34358621)
- [Doxorubicin affects ATP metabolic process] which results in decreased abundance of Adenosine Triphosphate, in Heart, Myoblasts, Cell Line (PMID 35093381)
- [Doxorubicin affects ATP metabolic process] which results in decreased abundance of Adenosine Triphosphate, in Heart (PMID 35093381)
- [Doxorubicin affects ATP metabolic process] which results in decreased abundance of Adenosine Triphosphate, in Myocytes, Cardiac, Cell Line, Transformed (PMID 36805482)
- [Doxorubicin affects ATP metabolic process] which results in decreased abundance of Adenosine Triphosphate, in Myocytes, Cardiac, Cell Line (PMID 39089415)
- Doxorubicin results in decreased ATP metabolic process, in Myoblasts, Cardiac, Cell Line, Transformed (PMID 39725191)
- [Doxorubicin results in decreased ATP metabolic process] which results in decreased abundance of Adenosine Triphosphate, in Myoblasts, Cardiac, Cell Line, Transformed (PMID 39725191)
- HK2 protein affects the reaction [KLF5 protein affects the reaction [qiangxin inhibits the reaction [[Doxorubicin affects ATP metabolic process] which results in decreased abundance of Adenosine Triphosphate]]], in Myocytes, Cardiac, Cell Line, Transformed (PMID 36805482)
- KLF5 protein affects the reaction [qiangxin inhibits the reaction [[Doxorubicin affects ATP metabolic process] which results in decreased abundance of Adenosine Triphosphate]], in Myocytes, Cardiac, Cell Line, Transformed (PMID 36805482)
- Melatonin inhibits the reaction [[Doxorubicin affects ATP metabolic process] which results in decreased abundance of Adenosine Triphosphate], in Heart, Myoblasts, Cell Line (PMID 35093381)
- Micafungin inhibits the reaction [[Doxorubicin affects ATP metabolic process] which results in decreased abundance of Adenosine Triphosphate], in Myocytes, Cardiac, Cell Line (PMID 39089415)
- Phosphocreatine inhibits the reaction [[Doxorubicin affects ATP metabolic process] which results in decreased abundance of Adenosine Triphosphate], in Myocardium (PMID 34358621)
- qiangxin inhibits the reaction [[Doxorubicin affects ATP metabolic process] which results in decreased abundance of Adenosine Triphosphate], in Myocytes, Cardiac, Cell Line, Transformed (PMID 36805482)
- Verteporfin inhibits the reaction [[Doxorubicin affects ATP metabolic process] which results in decreased abundance of Adenosine Triphosphate], in Heart (PMID 35093381)
- 4,6-dimorpholino-N-(4-nitrophenyl)-1,3,5-triazin-2-amine inhibits the reaction [dehydroandrographolide inhibits the reaction [Doxorubicin results in increased autolysosome]], in Myocytes, Cardiac, Cell Line (PMID 38964637)
- dehydroandrographolide inhibits the reaction [Doxorubicin results in increased autolysosome], in Myocytes, Cardiac, Cell Line (PMID 38964637)
- Doxorubicin results in increased autolysosome, in Myocytes, Cardiac, Cell Line (PMID 38964637)
- TFEB protein affects the reaction [dehydroandrographolide inhibits the reaction [Doxorubicin results in increased autolysosome]], in Myocytes, Cardiac, Cell Line (PMID 38964637)
- 4,6-dimorpholino-N-(4-nitrophenyl)-1,3,5-triazin-2-amine inhibits the reaction [dehydroandrographolide inhibits the reaction [Doxorubicin results in increased autophagosome]], in Myocytes, Cardiac, Cell Line (PMID 38964637)
- dehydroandrographolide inhibits the reaction [Doxorubicin results in increased autophagosome], in Myocytes, Cardiac, Cell Line (PMID 38964637)
- Doxorubicin results in increased autophagosome, in Myocytes, Cardiac, Cell Line (PMID 38964637)
- [Doxorubicin results in increased autophagy] which results in increased autophagosome, in Myocytes, Cardiac, Cells, Cultured (PMID 36639017)
- OTUD7B protein inhibits the reaction [[Doxorubicin results in increased autophagy] which results in increased autophagosome], in Myocytes, Cardiac, Cells, Cultured (PMID 36639017)
- TFEB protein affects the reaction [dehydroandrographolide inhibits the reaction [Doxorubicin results in increased autophagosome]], in Myocytes, Cardiac, Cell Line (PMID 38964637)
- 4-(((4-carboxybutyl) (2- (5-fluoro-2-((4'-(trifluoromethyl) biphenyl-4-yl)methoxy)phenyl)ethyl) amino)methyl)benzoic acid promotes the reaction [Doxorubicin results in increased autophagosome assembly], in Embryo, Mammalian, Heart, Myoblasts, Cell Line, Intracellular Space (PMID 32652078)
- Doxorubicin results in increased autophagosome assembly, in Embryo, Mammalian, Heart, Myoblasts, Cell Line, Intracellular Space (PMID 32652078)
- Doxorubicin results in increased autophagosome assembly, in Myocytes, Cardiac, Cells, Cultured (PMID 36639017)
- OTUD7B protein inhibits the reaction [Doxorubicin results in increased autophagosome assembly], in Myocytes, Cardiac, Cells, Cultured (PMID 36639017)
- bafilomycin A1 inhibits the reaction [corosolic acid inhibits the reaction [Doxorubicin results in increased autophagosome-lysosome fusion]], in Myocytes, Cardiac, Cell Line (PMID 34296331)
- corosolic acid inhibits the reaction [Doxorubicin inhibits the reaction [bafilomycin A1 results in decreased autophagosome-lysosome fusion]], in Myocytes, Cardiac, Cell Line (PMID 34296331)
- corosolic acid inhibits the reaction [Doxorubicin results in increased autophagosome-lysosome fusion], in Myocytes, Cardiac, Cell Line (PMID 34296331)
- Doxorubicin inhibits the reaction [bafilomycin A1 results in decreased autophagosome-lysosome fusion], in Myocytes, Cardiac, Cell Line (PMID 34296331)
- Doxorubicin results in increased autophagosome-lysosome fusion, in Myocytes, Cardiac, Cell Line (PMID 34296331)
- Doxorubicin results in increased autophagosome organization, in Myoblasts, Cardiac, Cell Line (PMID 32434049)
- [PRKN protein co-treated with Doxorubicin] results in increased autophagosome organization, in Myoblasts, Cardiac, Cell Line (PMID 32434049)
- [YAP1 protein co-treated with Doxorubicin] results in increased autophagosome organization, in Myoblasts, Cardiac, Cell Line (PMID 32434049)
- [Doxorubicin results in decreased expression of BECN1 protein] which results in decreased autophagy, in Heart Ventricles, Myocytes, Cardiac, Cells, Cultured (PMID 27666003)
- [Doxorubicin results in decreased expression of SQSTM1 protein] which results in decreased autophagy, in Heart Ventricles, Myocytes, Cardiac, Cells, Cultured (PMID 27666003)
- Doxorubicin results in increased autophagy, in Myocytes, Cardiac, Cells, Cultured (PMID 36639017)
- [Doxorubicin results in increased phosphorylation of AKT1 protein] which results in decreased autophagy, in Heart Ventricles, Myocytes, Cardiac, Cells, Cultured (PMID 27666003)
- [Doxorubicin results in increased phosphorylation of RPS6KB1 protein] which results in decreased autophagy, in Heart Ventricles, Myocytes, Cardiac, Cells, Cultured (PMID 27666003)
- Doxorubicin results in increased autophagy of mitochondrion, in Myocardium (PMID 24675088)
- Doxorubicin results in increased autophagy of mitochondrion, in Myoblasts, Cardiac, Cell Line, Mitochondria (PMID 32434049)
- Doxorubicin results in increased baroreceptor detection of arterial stretch (PMID 34015281)
- Doxorubicin results in decreased C-5 methylation of cytosine, in Myoblasts, Cell Line (PMID 30557669)
- 1-(2-(3-(4-methoxyphenyl)propoxy)-4-methoxyphenylethyl)-1H-imidazole inhibits the reaction [Doxorubicin affects calcium ion homeostasis], in Myocytes, Cardiac (PMID 28495616)
- Doxorubicin affects calcium ion homeostasis, in Cerebral Cortex, Mitochondria (PMID 26678157)
- Doxorubicin affects calcium ion homeostasis, in Cerebellum, Mitochondria (PMID 26678157)
- Doxorubicin affects calcium ion homeostasis, in Myocytes, Cardiac (PMID 28495616)
- salvianolic acid B inhibits the reaction [Doxorubicin affects calcium ion homeostasis], in Myocytes, Cardiac (PMID 28495616)
- Doxorubicin affects cAMP metabolic process, in Heart (PMID 36270296)
- [Doxorubicin affects cAMP metabolic process] which results in decreased abundance of Cyclic AMP, in Heart (PMID 36270296)
- vinpocetine inhibits the reaction [[Doxorubicin affects cAMP metabolic process] which results in decreased abundance of Cyclic AMP], in Heart (PMID 36270296)
- Doxorubicin results in decreased cardiac left ventricle formation, in Heart Ventricles (PMID 35524977)
- TDRG1 protein affects the reaction [Doxorubicin results in decreased cardiac left ventricle formation], in Heart Ventricles (PMID 35524977)
- Doxorubicin affects cardiac muscle cell contraction, in Myocytes, Cardiac (PMID 28495616)
- salvianolic acid B inhibits the reaction [Doxorubicin affects cardiac muscle cell contraction], in Myocytes, Cardiac (PMID 28495616)
- Doxorubicin results in increased cardiac muscle hypertrophy, in Myoblasts, Cell Line (PMID 30557669)
- corilagin inhibits the reaction [Doxorubicin results in increased cardiac Troponin complex], in Serum (PMID 34605098)
- Doxorubicin results in increased cardiac Troponin complex, in Serum (PMID 34605098)
- Doxorubicin results in increased cell death, in Heart Ventricles, Myocytes, Cardiac, Cells, Cultured (PMID 30831132)
- MIR23A mRNA affects the reaction [Doxorubicin results in increased cell death], in Heart Ventricles, Myocytes, Cardiac, Cells, Cultured (PMID 30831132)
- Chitosan analog inhibits the reaction [Doxorubicin results in decreased cell growth], in Myocytes, Cardiac, Cell Line (PMID 30928397)
- Doxorubicin results in decreased cell growth, in Heart, Myoblasts, Cell Line (PMID 29913208)
- Doxorubicin results in decreased cell growth, in Myocytes, Cardiac, Cell Line (PMID 30928397)
- Doxorubicin results in decreased cell growth, in Embryo, Mammalian, Heart, Cell Line (PMID 30885636)
- Doxorubicin results in decreased cell growth, in Heart Ventricles, Myocytes, Cardiac, Cells, Cultured (PMID 30831132)
- Exenatide inhibits the reaction [Doxorubicin results in decreased cell growth], in Embryo, Mammalian, Heart, Cell Line (PMID 30885636)
- MIR23A mRNA affects the reaction [Doxorubicin results in decreased cell growth], in Heart Ventricles, Myocytes, Cardiac, Cells, Cultured (PMID 30831132)
- Poly(ADP-ribose) Polymerase Inhibitors promotes the reaction [Doxorubicin results in decreased cell growth], in Heart, Myoblasts, Cell Line (PMID 29913208)
- pyrazolanthrone inhibits the reaction [Doxorubicin results in decreased cell growth], in Myocytes, Cardiac, Cell Line (PMID 30928397)
- SB 203580 inhibits the reaction [Doxorubicin results in decreased cell growth], in Myocytes, Cardiac, Cell Line (PMID 30928397)
- dioscin inhibits the reaction [Doxorubicin results in decreased cell population proliferation], in Kidney, Epithelial Cells, Cell Line (PMID 28082111)
- dioscin inhibits the reaction [NR1H4 mutant form promotes the reaction [Doxorubicin results in decreased cell population proliferation]], in Kidney, Epithelial Cells, Cell Line (PMID 28082111)
- [Doxorubicin co-treated with 1,2-Dihydroxybenzene-3,5-Disulfonic Acid Disodium Salt] inhibits the reaction [9,10-Dimethyl-1,2-benzanthracene results in increased cell population proliferation], in Mammary Glands, Animal, Epithelial Cells (PMID 39214269)
- [Doxorubicin co-treated with RTKI cpd] results in decreased cell population proliferation, in Cell Line, Tumor, Liver (PMID 18371937)
- Doxorubicin inhibits the reaction [9,10-Dimethyl-1,2-benzanthracene results in increased cell population proliferation], in Mammary Glands, Animal, Epithelial Cells (PMID 39214269)
- Doxorubicin promotes the reaction [MIRLET7F-2 mRNA results in decreased cell population proliferation], in Heart, Myoblasts, Cell Line (PMID 31570982)
- Doxorubicin results in decreased cell population proliferation, in Liver, Cell Line, Tumor (PMID 2758416)
- Doxorubicin results in decreased cell population proliferation, in Myocytes, Cardiac, Cell Line (PMID 24211423)
- Doxorubicin results in decreased cell population proliferation, in Myocytes, Cardiac, Cells, Cultured (PMID 24892553, 28099878)
- Doxorubicin results in decreased cell population proliferation, in Myocytes, Cardiac (PMID 20666448)
- Doxorubicin results in decreased cell population proliferation, in Kidney, Epithelial Cells, Cell Line (PMID 28082111)
- Doxorubicin results in decreased cell population proliferation, in Heart, Myoblasts, Cell Line (PMID 31570982)
- epigallocatechin gallate inhibits the reaction [Doxorubicin results in decreased cell population proliferation], in Myocytes, Cardiac (PMID 20666448)
- Guanabenz inhibits the reaction [Doxorubicin results in decreased cell population proliferation], in Myocytes, Cardiac, Cells, Cultured (PMID 24892553)
- NR1H4 mutant form promotes the reaction [Doxorubicin results in decreased cell population proliferation], in Kidney, Epithelial Cells, Cell Line (PMID 28082111)
- sesamin inhibits the reaction [Doxorubicin results in decreased cell population proliferation], in Myocytes, Cardiac, Cell Line (PMID 24211423)
- 3,3',4',5,6,7,8-heptamethoxyflavone inhibits the reaction [Doxorubicin results in decreased cellular metabolic process], in Myocytes, Cardiac, Cell Line (PMID 37217155)
- 3,8-dihydroxy-6H-dibenzo(b,d)pyran-6-one inhibits the reaction [Doxorubicin results in decreased cellular metabolic process], in Myoblasts, Cardiac, Cell Line, Transformed (PMID 39725191)
- 3-methyladenine inhibits the reaction [Doxorubicin results in decreased cellular metabolic process], in Myocytes, Cardiac, Cell Line (PMID 37062353)
- 4-(((4-carboxybutyl) (2- (5-fluoro-2-((4'-(trifluoromethyl) biphenyl-4-yl)methoxy)phenyl)ethyl) amino)methyl)benzoic acid inhibits the reaction [Doxorubicin results in decreased cellular metabolic process], in Embryo, Mammalian, Heart, Myoblasts, Cell Line (PMID 32652078)
- 7-oxozeanol promotes the reaction [Doxorubicin results in decreased cellular metabolic process], in Embryo, Mammalian, Heart Ventricles, Cell Line (PMID 34358621)
- Acetylcysteine inhibits the reaction [Doxorubicin results in decreased cellular metabolic process], in Embryo, Mammalian, Heart Ventricles, Cell Line (PMID 34358621)
- BACH1 protein affects the reaction [Doxorubicin results in decreased cellular metabolic process], in Myocytes, Cardiac, Cell Line, Transformed (PMID 38573338)
- betanin inhibits the reaction [Doxorubicin results in decreased cellular metabolic process], in Myocytes, Cardiac, Cells, Cultured (PMID 34105389)
- Canagliflozin inhibits the reaction [Doxorubicin results in decreased cellular metabolic process], in Myocytes, Cardiac, Cell Line, Transformed (PMID 39631538)
- Canagliflozin inhibits the reaction [Doxorubicin results in decreased cellular metabolic process], in Myocytes, Cardiac, Cells, Cultured (PMID 39631538)
- corilagin inhibits the reaction [Doxorubicin results in decreased cellular metabolic process], in Myocytes, Cardiac, Cell Line (PMID 34605098)
- dehydroandrographolide inhibits the reaction [Doxorubicin results in decreased cellular metabolic process], in Myocytes, Cardiac, Cell Line (PMID 38964637)
- Doxorubicin affects cellular metabolic process, in Myoblasts, Cell Line (PMID 30557669)
- Doxorubicin promotes the reaction [MIRLET7F-2 mRNA results in decreased cellular metabolic process], in Heart, Myoblasts, Cell Line (PMID 31570982)
- Doxorubicin results in decreased cellular metabolic process, in Heart, Myoblasts, Cell Line (PMID 31307187, 31570982, 32525084)
- Doxorubicin results in decreased cellular metabolic process, in Heart Ventricles, Muscle Cells, Cells, Cultured (PMID 32185414)
- Doxorubicin results in decreased cellular metabolic process, in Embryo, Mammalian, Heart, Myoblasts, Cell Line (PMID 32652078)
- Doxorubicin results in decreased cellular metabolic process, in Embryo, Mammalian, Heart Ventricles, Cell Line (PMID 34358621)
- Doxorubicin results in decreased cellular metabolic process, in Myocardium, Myocytes, Cardiac, Cell Line (PMID 35134463)
- Doxorubicin results in decreased cellular metabolic process, in Myocytes, Cardiac, Cell Line (PMID 25673179, 34605098, 35152301)
- Doxorubicin results in decreased cellular metabolic process, in Myocardium, Cell Line (PMID 37030624)
- Doxorubicin results in decreased cellular metabolic process, in Myocytes, Cardiac, Cells, Cultured (PMID 34105389, 36639017, 39631538)
- Doxorubicin results in decreased cellular metabolic process, in Myocytes, Cardiac, Cell Line, Transformed (PMID 36805482, 38573338, 39631538)
- Doxorubicin results in decreased cellular metabolic process, in Myoblasts, Cardiac, Cell Line, Transformed (PMID 39725191)
- ferrostatin-1 inhibits the reaction [Doxorubicin results in decreased cellular metabolic process], in Myocytes, Cardiac, Cell Line, Transformed (PMID 38573338)
- Glycyrrhizic Acid inhibits the reaction [Doxorubicin results in decreased cellular metabolic process], in Heart, Myoblasts, Cell Line (PMID 32525084)
- GSK2795039 inhibits the reaction [Doxorubicin results in decreased cellular metabolic process], in Myocytes, Cardiac, Cell Line (PMID 36764612)
- hesperetin inhibits the reaction [Doxorubicin results in decreased cellular metabolic process], in Myocytes, Cardiac, Cell Line (PMID 37217155)
- HMGB1 protein affects the reaction [Doxorubicin results in decreased cellular metabolic process], in Heart, Myoblasts, Cell Line (PMID 32525084)
- Hydroxychloroquine inhibits the reaction [Canagliflozin inhibits the reaction [Doxorubicin results in decreased cellular metabolic process]], in Myocytes, Cardiac, Cell Line, Transformed (PMID 39631538)
- Hydroxychloroquine inhibits the reaction [Canagliflozin inhibits the reaction [Doxorubicin results in decreased cellular metabolic process]], in Myocytes, Cardiac, Cells, Cultured (PMID 39631538)
- liquiritigenin inhibits the reaction [Doxorubicin results in decreased cellular metabolic process], in Myocytes, Cardiac, Cell Line (PMID 37217155)
- MAP3K7 protein affects the reaction [Doxorubicin results in decreased cellular metabolic process], in Embryo, Mammalian, Heart Ventricles, Cell Line (PMID 34358621)
- Melatonin inhibits the reaction [Doxorubicin results in decreased cellular metabolic process], in Heart, Myoblasts, Cell Line (PMID 35093381)
- MIRLET7F-2 mRNA inhibits the reaction [NEAT1 mRNA inhibits the reaction [Doxorubicin results in decreased cellular metabolic process]], in Heart, Myoblasts, Cell Line (PMID 31570982)
- naringenin inhibits the reaction [Doxorubicin results in decreased cellular metabolic process], in Myocytes, Cardiac, Cell Line (PMID 37217155)
- NEAT1 mRNA inhibits the reaction [Doxorubicin results in decreased cellular metabolic process], in Heart, Myoblasts, Cell Line (PMID 31570982)
- OTUD7B protein inhibits the reaction [Doxorubicin results in decreased cellular metabolic process], in Myocytes, Cardiac, Cells, Cultured (PMID 36639017)
- paeonol inhibits the reaction [Doxorubicin results in decreased cellular metabolic process], in Heart, Myoblasts, Cell Line (PMID 31307187)
- Phosphocreatine inhibits the reaction [Doxorubicin results in decreased cellular metabolic process], in Embryo, Mammalian, Heart Ventricles, Cell Line (PMID 34358621)
- qiangxin inhibits the reaction [Doxorubicin results in decreased cellular metabolic process], in Myocytes, Cardiac, Cell Line, Transformed (PMID 36805482)
- wendan inhibits the reaction [Doxorubicin results in decreased cellular metabolic process], in Myocytes, Cardiac, Cell Line (PMID 37217155)
- XPO1 protein inhibits the reaction [Doxorubicin results in decreased cellular metabolic process], in Heart, Myoblasts, Cell Line (PMID 31570982)
- zinc protoporphyrin affects the reaction [BACH1 protein affects the reaction [Doxorubicin results in decreased cellular metabolic process]], in Myocytes, Cardiac, Cell Line, Transformed (PMID 38573338)
- Doxorubicin affects cellular respiration, in Myoblasts, Cell Line (PMID 30557669)
- Doxorubicin affects cellular respiration, in Myocytes, Cardiac, Cell Line, Transformed (PMID 36805482)
- Doxorubicin results in decreased cellular respiration, in Kidney, Mitochondria (PMID 39043266)
- KLF5 protein affects the reaction [qiangxin inhibits the reaction [Doxorubicin affects cellular respiration]], in Myocytes, Cardiac, Cell Line, Transformed (PMID 36805482)
- Phosphocreatine inhibits the reaction [Doxorubicin results in decreased cellular respiration], in Kidney, Mitochondria (PMID 39043266)
- qiangxin inhibits the reaction [Doxorubicin affects cellular respiration], in Myocytes, Cardiac, Cell Line, Transformed (PMID 36805482)
- Curcumin inhibits the reaction [Doxorubicin results in increased cellular response to DNA damage stimulus], in Heart (PMID 34047412)
- Doxorubicin results in increased cellular response to DNA damage stimulus, in Myocytes, Cardiac, Cells, Cultured (PMID 27565713)
- Doxorubicin results in increased cellular response to DNA damage stimulus, in Heart, Myoblasts, Cell Line (PMID 29913208)
- Doxorubicin results in increased cellular response to DNA damage stimulus, in Heart (PMID 34047412)
- Poly(ADP-ribose) Polymerase Inhibitors promotes the reaction [Doxorubicin results in increased cellular response to DNA damage stimulus], in Heart, Myoblasts, Cell Line (PMID 29913208)
- Doxorubicin affects cellular response to oxidative stress, in Heart (PMID 24275640)
- Doxorubicin results in increased cellular senescence, in Brain, Neuroglia, Cell Line, Tumor (PMID 30142312)
- erucic acid promotes the reaction [Doxorubicin results in increased cellular senescence], in Brain, Neuroglia, Cell Line, Tumor (PMID 30142312)
- alamandine inhibits the reaction [Doxorubicin affects cell volume homeostasis], in Heart (PMID 33882726)
- Doxorubicin affects cell volume homeostasis, in Heart (PMID 33882726)
- Doxorubicin affects cGMP metabolic process, in Heart (PMID 36270296)
- [Doxorubicin affects cGMP metabolic process] which results in decreased abundance of Cyclic GMP, in Heart (PMID 36270296)
- vinpocetine inhibits the reaction [[Doxorubicin affects cGMP metabolic process] which results in decreased abundance of Cyclic GMP], in Heart (PMID 36270296)
- Chitosan analog inhibits the reaction [Doxorubicin results in increased cholesterol biosynthetic process], in Serum (PMID 30928397)
- Doxorubicin results in increased cholesterol biosynthetic process, in Serum (PMID 30928397, 31830546)
- [Doxorubicin results in increased cholesterol biosynthetic process] which results in increased abundance of Cholesterol, in Serum (PMID 31830546)
- Doxorubicin results in decreased cholesterol homeostasis, in Serum (PMID 29474904, 34015281)
- Doxorubicin results in decreased cholesterol homeostasis, in Plasma (PMID 30682439)
- [Doxorubicin results in decreased cholesterol homeostasis] which results in increased abundance of Cholesterol, in Serum (PMID 29474904, 34015281)
- [Doxorubicin results in decreased cholesterol homeostasis] which results in increased abundance of Cholesterol, in Plasma (PMID 30682439)
- Quercetin inhibits the reaction [Doxorubicin results in decreased cholesterol homeostasis], in Serum (PMID 29474904)
- Quercetin inhibits the reaction [[Doxorubicin results in decreased cholesterol homeostasis] which results in increased abundance of Cholesterol], in Serum (PMID 29474904)
- corilagin inhibits the reaction [[Doxorubicin affects cholesterol metabolic process] which results in increased abundance of Cholesterol], in Serum (PMID 34605098)
- Doxorubicin affects cholesterol metabolic process, in Serum (PMID 34605098)
- [Doxorubicin affects cholesterol metabolic process] which results in increased abundance of Cholesterol, in Serum (PMID 34605098)
- Doxorubicin results in increased chromatin remodeling, in Heart (PMID 28495616)
- salvianolic acid B inhibits the reaction [Doxorubicin results in increased chromatin remodeling], in Heart (PMID 28495616)
- Doxorubicin results in decreased cognition (PMID 39426736)
- empagliflozin inhibits the reaction [Doxorubicin results in decreased cognition] (PMID 39426736)
- Doxorubicin results in increased collagen biosynthetic process, in Heart, Myoblasts, Cell Line (PMID 31307187)
- paeonol inhibits the reaction [Doxorubicin results in increased collagen biosynthetic process], in Heart, Myoblasts, Cell Line (PMID 31307187)
- Betaine inhibits the reaction [Doxorubicin results in increased collagen fibril organization], in Kidney (PMID 37840533)
- Betaine inhibits the reaction [Doxorubicin results in increased collagen fibril organization], in Myocardium (PMID 38651543)
- Catechin inhibits the reaction [Doxorubicin results in increased collagen fibril organization], in Myocytes, Cardiac (PMID 34427160)
- citronellal inhibits the reaction [Doxorubicin results in increased collagen fibril organization], in Myocardium (PMID 34813134)
- Curcumin inhibits the reaction [Doxorubicin results in increased collagen fibril organization], in Heart (PMID 34047412)
- [Doxorubicin co-treated with 1,2-Dihydroxybenzene-3,5-Disulfonic Acid Disodium Salt] inhibits the reaction [9,10-Dimethyl-1,2-benzanthracene results in increased collagen fibril organization], in Mammary Glands, Animal (PMID 39214269)
- Doxorubicin inhibits the reaction [9,10-Dimethyl-1,2-benzanthracene results in increased collagen fibril organization], in Mammary Glands, Animal (PMID 39214269)
- Doxorubicin results in increased collagen fibril organization, in Heart (PMID 34047412, 35093381)
- Doxorubicin results in increased collagen fibril organization, in Myocardium (PMID 34358621, 34813134, 38651543)
- Doxorubicin results in increased collagen fibril organization, in Heart, Myocardium (PMID 35137609)
- Doxorubicin results in increased collagen fibril organization, in Myocytes, Cardiac (PMID 34427160)
- Doxorubicin results in increased collagen fibril organization, in Kidney (PMID 37840533)
- Lithium Chloride inhibits the reaction [citronellal inhibits the reaction [Doxorubicin results in increased collagen fibril organization]], in Myocardium (PMID 34813134)
- Melatonin inhibits the reaction [Doxorubicin results in increased collagen fibril organization], in Heart (PMID 35093381)
- necrostatin-1 affects the reaction [Doxorubicin results in increased collagen fibril organization], in Heart, Myocardium (PMID 35137609)
- Phosphocreatine affects the reaction [Doxorubicin results in increased collagen fibril organization], in Myocardium (PMID 34358621)
- Verteporfin inhibits the reaction [Melatonin inhibits the reaction [Doxorubicin results in increased collagen fibril organization]], in Heart (PMID 35093381)
- Doxorubicin results in increased creatine biosynthetic process, in Serum (PMID 31100273)
- morin inhibits the reaction [Doxorubicin results in increased creatine biosynthetic process], in Serum (PMID 31100273)
- [9,10-Dimethyl-1,2-benzanthracene co-treated with 1,2-Dihydroxybenzene-3,5-Disulfonic Acid Disodium Salt] inhibits the reaction [Doxorubicin results in increased creatine kinase activity], in Serum (PMID 39214269)
- [9,10-Dimethyl-1,2-benzanthracene co-treated with Doxorubicin] results in increased creatine kinase activity, in Serum (PMID 39214269)
